Organism: Homo sapiens

Regulation collected from pathway and interaction resources:
Binding partners, no direction known: TIMM10B [HINT, SPIKE; PMID 14726512, 32901109, 33961781, 17145710]; TIMM22 [HINT, SPIKE; PMID 14726512, 32901109, 17145710]; TIMM9 [HINT, IntAct, SPIKE; PMID 14726512, 16387659, 32901109, 33961781, 30021884, 17145710]

Intercellular roles and location: intracellular

Target: TIMM10
Identifier: P62072
Protein name: Mitochondrial import inner membrane translocase subunit Tim10